Pathway figure: Plant iridoids: Chemistry, dietary sources and potential health benefits
Paper: Plant iridoids: Chemistry, dietary sources and potential health benefits. Liangchuan Guo, et al. Food Chem X. 2025 Apr;27(NA). PMC12056409, F2

Caption: Biosynthetic pathway of iridoids in plants
